Type: synthetic organic

Targets:
1. GluN1 [GRIN1] (antagonist, non-selective; human)
2. GluN2A [GRIN2A] (antagonist, non-selective; human)
3. GluN2B [GRIN2B] (antagonist, non-selective; human)
4. GluN2C [GRIN2C] (antagonist, non-selective; human)
5. GluN2D [GRIN2D] (antagonist, non-selective; human)

Ligand: [3H]CGS19755